Schematic diagram of the biosynthetic pathway of Met in S
Methionine biosynthesis and transport are functionally redundant for the growth and virulence of Salmonella Typhimurium. Asma Ul Husna, et al. J Biol Chem. 2018 Jun 15;293(24):9506-9519. PMC6005444, F1

Schematic diagram of the biosynthetic pathway of Met in S. Typhimurium. The first committed step of the pathway is catalyzed by homoserine transsuccinylase (MetA), which succinylates homoserine to form O-succinyl-l-homoserine, which then undergoes a condensation reaction with cysteine to form l-cystathionine, catalyzed by cystathionine γ-synthase (MetB). Cystathionine β-lyase (MetC) catalyzes the conversion of l-cystathionine to l-homocysteine, pyruvate, and ammonia. The final biosynthetic step is catalyzed by distinct Met synthases, MetH and MetE, which are vitamin B12-dependent and -independent synthases, respectively (, , ). In this final step, l-homocysteine is condensed with 5,10-methyltetrahydrofolate (CH3H4Folate), which donates the methyl group. 5,10-Methyltetrahydrofolate is provided from the one-carbon cycle through a methylenetetrahydrofolate reductase (MetF)-mediated reaction, producing tetrahydrofolate (H4Folate) and Met (). In S. enterica, Met is recycled through an activated methyl cycle. The primary methyl donor, SAM, is formed by the activation of Met through an ATP-dependent condensation reaction catalyzed by the SAM synthase (MetK)(, , ). Catalytic enzymes are shown in red; arrows indicate the direction of catalytic reactions.
